Pathway: UMP biosynthesis via de novo pathway
Organism: Saccharolobus islandicus (strain L.S.2.15 / Lassen #1) (Sulfolobus islandicus)

Class: Pyrimidine metabolism

Sub-pathway: (S)-dihydroorotate from bicarbonate
Step 1 of 3: Carbamoyl phosphate synthase large chain, gene carB (LS215_1601), UniProt C3MQE3, EC 6.3.4.16, 6.3.5.5
  hydrogencarbonate + L-glutamine + 2 ATP + H2O = carbamoyl phosphate + L-glutamate + 2 ADP + phosphate + 2 H(+) [RHEA:18633]
  hydrogencarbonate + NH4(+) + 2 ATP = carbamoyl phosphate + 2 ADP + phosphate + 2 H(+) [RHEA:18029]
  Cofactors: Mg(2+), Mn(2+)
  Function: Large subunit of the glutamine-dependent carbamoyl phosphate synthetase (CPSase). CPSase catalyzes the formation of carbamoyl phosphate from the ammonia moiety of glutamine, carbonate, and phosphate donated by ATP, constituting the first step of 2 biosynthetic pathways, one leading to arginine and/or urea and the other to pyrimidine nucleotides. The large subunit (synthetase) binds the substrates ammonia (free or transferred from glutamine from the small subunit), hydrogencarbonate and ATP and carries out an ATP-coupled ligase reaction, activating hydrogencarbonate by forming carboxy phosphate which reacts with ammonia to form carbamoyl phosphate.
  Evidence for the pathway: by sequence model
Step 2 of 3: Aspartate carbamoyltransferase catalytic subunit, gene pyrB (LS215_1626), UniProt C3MQG7, EC 2.1.3.2
  carbamoyl phosphate + L-aspartate = N-carbamoyl-L-aspartate + phosphate + H(+) [RHEA:20013]
  Evidence for the pathway: by sequence model
